KLF4 (Kruppel-like factor 4 (gut))
Signalling relations curated in SPIKE. Organism: Homo sapiens.

Upstream: MIR10B inhibits (-) KLF4. Luciferase activity assay [Tian 2010, PMID 20075075]
Upstream: MIR145 inhibits (-) KLF4 by mrna stability [Xu 2009, PMID 19409607]
Upstream: STAT3 activates (+) KLF4 by transcription regulation [Frank 2007, PMID 17129668]
Upstream: FOXO1 activates (+) KLF4 by transcription regulation [Yusuf 2008, PMID 18375530]
Upstream: FOXO3 activates (+) KLF4 by transcription regulation [Yusuf 2008, PMID 18375530]
Downstream: KLF4 activates (+) NANOG by transcription regulation [Chan 2009, PMID 19522013]
Interacts with: TP53 (IP) [PMID 16713569]; KLF6 (IP) [PMID 16189514]; CTBP1 (IP) [PMID 19751731]; SP1 (IP) [PMID 16713569]